# CNKSR3
Organism: Homo sapiens
Identifier: Q6P9H4
Protein name: Connector enhancer of kinase suppressor of ras 3

Regulation collected from pathway and interaction resources:
- AR (Androgen receptor) regulates transcription of CNKSR3 [HTRIdb; PMID 20610535]
- FOXP3 (Forkhead box protein P3) regulates transcription of CNKSR3 [HTRIdb; PMID 20554955]

Intercellular roles and location: intracellular, plasma membrane